Signaling by RET receptors
Organism: Homo sapiens
Source: CellPhoneDB v5

Ligand -> receptor pairs (+ joins subunits):
- PSPN -> RET+GFRA4 (ligand-receptor)
- ARTN -> RET+GFRA1 (ligand-receptor)
- ARTN -> RET+GFRA3 (ligand-receptor)

Ligand-side genes: ARTN (Artemin); PSPN (Persephin)
Receptor genes: GFRA1 (GDNF family receptor alpha-1); GFRA3 (GDNF family receptor alpha-3); GFRA4 (GDNF family receptor alpha-4); RET (Proto-oncogene tyrosine-protein kinase receptor Ret)